One subsystem of OptFlux repository model iIN800, a genome-scale metabolic model of Saccharomyces cerevisiae S288C: 80 reactions and 17 genes.

1. Acetyl-CoA acetyltransferase, EC 2.3.1.9
   2 acetyl-CoA_C23H38N7O17P3S ⇌ coenzyme A_C21H36N7O16P3S + acetoacetyl-CoA_C25H40N7O18P3S  (cytosol)
   Genes: ERG10 [YPL028W]

2. Long-chain-fatty-acid--CoA ligase 3, EC 6.2.1.3
   coenzyme A_C21H36N7O16P3S + palmitic acid_C16H32O2 + ATP_C10H16N5O13P3 → palmitoyl-CoA_C37H66N7O17P3S + AMP_C10H14N5O7P + diphosphate_H4O7P2  (cytosol)
   Genes: FAA3 [YIL009W]

3. Model-specific reaction, pools acyl-CoAs
   0.18873 palmitoyl-CoA_C37H66N7O17P3S + 0.02997 lauroyl-CoA_C33H58N7O17P3S + 0.018042 tetradecanoyl-9-ene-CoA + 0.031552 decanoyl-CoA_C31H54N7O17P3S + 0.47654 hexadecanoyl-9-ene-CoA + 0.077912 octadecanoyl-CoA_C39H70N7O17P3S + 0.12368 octadecanoyl-9-ene-CoA + 0.053571 myristoyl-CoA_C35H62N7O17P3S → coenzyme A_C21H36N7O16P3S + acyl acids  (cytosol)

4. Long-chain-fatty-acid--CoA ligase 3, EC 6.2.1.3
   coenzyme A_C21H36N7O16P3S + stearic acid_C18H36O2 + ATP_C10H16N5O13P3 → AMP_C10H14N5O7P + octadecanoyl-CoA_C39H70N7O17P3S + diphosphate_H4O7P2  (cytosol)
   Genes: FAA3 [YIL009W]

5. Model-specific reaction, pools acyl-CoAs
   0.15423 palmitoyl-CoA_C37H66N7O17P3S + 0.008277 lauroyl-CoA_C33H58N7O17P3S + 0.005707 tetradecanoyl-9-ene-CoA + 0.00829 decanoyl-CoA_C31H54N7O17P3S + 0.60495 hexadecanoyl-9-ene-CoA + 0.037531 octadecanoyl-CoA_C39H70N7O17P3S + 0.1619 octadecanoyl-9-ene-CoA + 0.019114 myristoyl-CoA_C35H62N7O17P3S → acyl CoAs  (cytosol)

6. Elongation of fatty acids protein 2
   octadecanoyl-CoA_C39H70N7O17P3S + malonyl-CoA_C24H38N7O19P3S → coenzyme A_C21H36N7O16P3S + 3-keto-C20-CoA + CO2_CO2  (cytosol)
   Genes: ELO2 [YCR034W]

7. Microsomal beta-keto-reductase, EC 1.-.-.-
   NADPH_C21H30N7O17P3 + 3-keto-C20-CoA → 3-hydroxy-C20-CoA + NADP(+)_C21H28N7O17P3  (cytosol)
   Genes: IFA38 [YBR159W]

8. Model-specific reaction, involved in the elongation of fatty acids
   3-hydroxy-C20-CoA → trans-2-C20-CoA  (cytosol)

9. Enoyl reductase TSC13, EC 1.3.1.38
   NADPH_C21H30N7O17P3 + trans-2-C20-CoA → C20-CoA + NADP(+)_C21H28N7O17P3  (cytosol)
   Genes: TSC13 [YDL015C]

10. Elongation of fatty acids protein 2
   C20-CoA + malonyl-CoA_C24H38N7O19P3S → coenzyme A_C21H36N7O16P3S + 3-keto-C22-CoA + CO2_CO2  (cytosol)
   Genes: ELO2 [YCR034W]

11. Microsomal beta-keto-reductase, EC 1.-.-.-
   NADPH_C21H30N7O17P3 + 3-keto-C22-CoA → 3-hydroxy-C22-CoA + NADP(+)_C21H28N7O17P3  (cytosol)
   Genes: IFA38 [YBR159W]

12. Model-specific reaction, involved in the elongation of fatty acids
   3-hydroxy-C22-CoA → trans-2-C22-CoA  (cytosol)

13. Enoyl reductase TSC13, EC 1.3.1.38
   NADPH_C21H30N7O17P3 + trans-2-C22-CoA → C22-CoA + NADP(+)_C21H28N7O17P3  (cytosol)
   Genes: TSC13 [YDL015C]

14. Elongation of fatty acids protein 2
   C22-CoA + malonyl-CoA_C24H38N7O19P3S → coenzyme A_C21H36N7O16P3S + 3-keto-C24-CoA + CO2_CO2  (cytosol)
   Genes: ELO2 [YCR034W]

15. Microsomal beta-keto-reductase, EC 1.-.-.-
   NADPH_C21H30N7O17P3 + 3-keto-C24-CoA → 3-hydroxy-C24-CoA + NADP(+)_C21H28N7O17P3  (cytosol)
   Genes: IFA38 [YBR159W]

16. Model-specific reaction, involved in the elongation of fatty acids
   3-hydroxy-C24-CoA → trans-2-C24-CoA  (cytosol)

17. Enoyl reductase TSC13, EC 1.3.1.38
   trans-2-C24-CoA + NADPH_C21H30N7O17P3 → NADP(+)_C21H28N7O17P3 + C24-CoA  (cytosol)
   Genes: TSC13 [YDL015C]

18. Elongation of fatty acids protein 2
   malonyl-CoA_C24H38N7O19P3S + C24-CoA → coenzyme A_C21H36N7O16P3S + 3-keto-C26-CoA + CO2_CO2  (cytosol)
   Genes: ELO2 [YCR034W]

19. Microsomal beta-keto-reductase, EC 1.-.-.-
   NADPH_C21H30N7O17P3 + 3-keto-C26-CoA → 3-hydroxy-C26-CoA + NADP(+)_C21H28N7O17P3  (cytosol)
   Genes: IFA38 [YBR159W]

20. Model-specific reaction, involved in the elongation of fatty acids
   3-hydroxy-C26-CoA → trans-2-C26-CoA  (cytosol)

21. Enoyl reductase TSC13, EC 1.3.1.38
   NADPH_C21H30N7O17P3 + trans-2-C26-CoA → C26-CoA + NADP(+)_C21H28N7O17P3  (cytosol)
   Genes: TSC13 [YDL015C]

22. Acetyl-CoA carboxylase, mitochondrial, EC 6.4.1.2
   acetyl-CoA_C23H38N7O17P3S [mitochondria] + ATP_C10H16N5O13P3 [mitochondria] + CO2_CO2 [cytosol] ⇌ ADP_C10H15N5O10P2 [mitochondria] + phosphate_H3O4P [mitochondria] + malonyl-CoA_C24H38N7O19P3S [mitochondria]
   Genes: HFA1 [YMR207C]

23. Very long-chain fatty acyl-CoA synthetase
   coenzyme A_C21H36N7O16P3S + stearic acid_C18H36O2 + ATP_C10H16N5O13P3 → AMP_C10H14N5O7P + octadecanoyl-CoA_C39H70N7O17P3S + diphosphate_H4O7P2  (cytosol)
   Genes: FAT1 [YBR041W]

24. Acyl-CoA desaturase 1, EC 1.14.19.1
   oxygen + octadecanoyl-CoA_C39H70N7O17P3S → octadecanoyl-9-ene-CoA  (cytosol)
   Genes: OLE1 [YGL055W]

25. Elongation of fatty acids protein 3, EC 2.3.1.-
   octadecanoyl-CoA_C39H70N7O17P3S + malonyl-CoA_C24H38N7O19P3S → coenzyme A_C21H36N7O16P3S + 3-keto-C20-CoA + CO2_CO2  (cytosol)
   Genes: ELO3 [YLR372W]

26. Very long-chain fatty acyl-CoA synthetase
   coenzyme A_C21H36N7O16P3S + hexadecanoyl-9-ene acid + ATP_C10H16N5O13P3 → AMP_C10H14N5O7P + hexadecanoyl-9-ene-CoA + diphosphate_H4O7P2  (cytosol)
   Genes: FAT1 [YBR041W]

27. Very long-chain fatty acyl-CoA synthetase
   coenzyme A_C21H36N7O16P3S + oleic acid_C18H34O2 + ATP_C10H16N5O13P3 → AMP_C10H14N5O7P + octadecanoyl-9-ene-CoA + diphosphate_H4O7P2  (cytosol)
   Genes: FAT1 [YBR041W]

28. Very long-chain fatty acyl-CoA synthetase
   coenzyme A_C21H36N7O16P3S + tetradecanoyl-9-ene acid + ATP_C10H16N5O13P3 → AMP_C10H14N5O7P + tetradecanoyl-9-ene-CoA + diphosphate_H4O7P2  (cytosol)
   Genes: FAT1 [YBR041W]

29. Very long-chain fatty acyl-CoA synthetase
   coenzyme A_C21H36N7O16P3S + C24 acid + ATP_C10H16N5O13P3 → AMP_C10H14N5O7P + diphosphate_H4O7P2 + C24-CoA  (cytosol)
   Genes: FAT1 [YBR041W]

30. Elongation of fatty acids protein 3, EC 2.3.1.-
   malonyl-CoA_C24H38N7O19P3S + C24-CoA → coenzyme A_C21H36N7O16P3S + 3-keto-C26-CoA + CO2_CO2  (cytosol)
   Genes: ELO3 [YLR372W]

31. Very long-chain fatty acyl-CoA synthetase
   coenzyme A_C21H36N7O16P3S + ATP_C10H16N5O13P3 + C26 acid → AMP_C10H14N5O7P + C26-CoA + diphosphate_H4O7P2  (cytosol)
   Genes: FAT1 [YBR041W]

32. Very long-chain fatty acyl-CoA synthetase
   coenzyme A_C21H36N7O16P3S + palmitic acid_C16H32O2 + ATP_C10H16N5O13P3 → palmitoyl-CoA_C37H66N7O17P3S + AMP_C10H14N5O7P + diphosphate_H4O7P2  (cytosol)
   Genes: FAT1 [YBR041W]

33. Elongation of fatty acids protein 2
   palmitoyl-CoA_C37H66N7O17P3S + malonyl-CoA_C24H38N7O19P3S → coenzyme A_C21H36N7O16P3S + 3-keto-C18-CoA + CO2_CO2  (cytosol)
   Genes: ELO2 [YCR034W]

34. Microsomal beta-keto-reductase, EC 1.-.-.-
   3-keto-C18-CoA + NADPH_C21H30N7O17P3 → 3-hydroxy-C18-CoA + NADP(+)_C21H28N7O17P3  (cytosol)
   Genes: IFA38 [YBR159W]

35. Model-specific reaction, involved in the elongation of fatty acids
   3-hydroxy-C18-CoA → trans-2-C18-CoA  (cytosol)

36. Enoyl reductase TSC13, EC 1.3.1.38
   trans-2-C18-CoA + NADPH_C21H30N7O17P3 → octadecanoyl-CoA_C39H70N7O17P3S + NADP(+)_C21H28N7O17P3  (cytosol)
   Genes: TSC13 [YDL015C]

37. Long-chain-fatty-acid--CoA ligase 2, EC 6.2.1.3
   coenzyme A_C21H36N7O16P3S + decanoic acid_C10H20O2 + ATP_C10H16N5O13P3 → AMP_C10H14N5O7P + decanoyl-CoA_C31H54N7O17P3S + diphosphate_H4O7P2  (cytosol)
   Genes: FAA2 [YER015W]

38. Long-chain-fatty-acid--CoA ligase 2, EC 6.2.1.3
   coenzyme A_C21H36N7O16P3S + lauric acid_C12H24O2 + ATP_C10H16N5O13P3 → AMP_C10H14N5O7P + lauroyl-CoA_C33H58N7O17P3S + diphosphate_H4O7P2  (cytosol)
   Genes: FAA2 [YER015W]

39. Elongation of fatty acids protein 1
   lauroyl-CoA_C33H58N7O17P3S + malonyl-CoA_C24H38N7O19P3S → coenzyme A_C21H36N7O16P3S + 3-keto-C14-CoA + CO2_CO2  (cytosol)
   Genes: ELO1 [YJL196C]

40. Microsomal beta-keto-reductase, EC 1.-.-.-
   3-keto-C14-CoA + NADPH_C21H30N7O17P3 → NADP(+)_C21H28N7O17P3 + 3-hydroxy-C14-CoA  (cytosol)
   Genes: IFA38 [YBR159W]

41. Model-specific reaction, involved in the elongation of fatty acids
   3-hydroxy-C14-CoA → trans-2-C14-CoA  (cytosol)

42. Enoyl reductase TSC13, EC 1.3.1.38
   NADPH_C21H30N7O17P3 + trans-2-C14-CoA → NADP(+)_C21H28N7O17P3 + myristoyl-CoA_C35H62N7O17P3S  (cytosol)
   Genes: TSC13 [YDL015C]

43. Elongation of fatty acids protein 1
   malonyl-CoA_C24H38N7O19P3S + myristoyl-CoA_C35H62N7O17P3S → coenzyme A_C21H36N7O16P3S + 3-keto-C16-CoA + CO2_CO2  (cytosol)
   Genes: ELO1 [YJL196C]

44. Microsomal beta-keto-reductase, EC 1.-.-.-
   3-keto-C16-CoA + NADPH_C21H30N7O17P3 → NADP(+)_C21H28N7O17P3 + 3-hydroxy-C16-CoA  (cytosol)
   Genes: IFA38 [YBR159W]

45. Model-specific reaction, involved in the elongation of fatty acids
   3-hydroxy-C16-CoA → trans-2-C16-CoA  (cytosol)

46. Enoyl reductase TSC13, EC 1.3.1.38
   trans-2-C16-CoA + NADPH_C21H30N7O17P3 → palmitoyl-CoA_C37H66N7O17P3S + NADP(+)_C21H28N7O17P3  (cytosol)
   Genes: TSC13 [YDL015C]

47. Acyl-CoA desaturase 1, EC 1.14.19.1
   oxygen + palmitoyl-CoA_C37H66N7O17P3S → hexadecanoyl-9-ene-CoA  (cytosol)
   Genes: OLE1 [YGL055W]

48. Elongation of fatty acids protein 3, EC 2.3.1.-
   palmitoyl-CoA_C37H66N7O17P3S + malonyl-CoA_C24H38N7O19P3S → coenzyme A_C21H36N7O16P3S + 3-keto-C18-CoA + CO2_CO2  (cytosol)
   Genes: ELO3 [YLR372W]

49. Long-chain-fatty-acid--CoA ligase 1, EC 6.2.1.3
   coenzyme A_C21H36N7O16P3S + palmitic acid_C16H32O2 + ATP_C10H16N5O13P3 → palmitoyl-CoA_C37H66N7O17P3S + AMP_C10H14N5O7P + diphosphate_H4O7P2  (cytosol)
   Genes: FAA1 [YOR317W]

50. Long-chain-fatty-acid--CoA ligase 1, EC 6.2.1.3
   coenzyme A_C21H36N7O16P3S + lauric acid_C12H24O2 + ATP_C10H16N5O13P3 → AMP_C10H14N5O7P + lauroyl-CoA_C33H58N7O17P3S + diphosphate_H4O7P2  (cytosol)
   Genes: FAA1 [YOR317W]

51. Long-chain-fatty-acid--CoA ligase 1, EC 6.2.1.3
   coenzyme A_C21H36N7O16P3S + myristic acid_C14H28O2 + ATP_C10H16N5O13P3 → AMP_C10H14N5O7P + diphosphate_H4O7P2 + myristoyl-CoA_C35H62N7O17P3S  (cytosol)
   Genes: FAA1 [YOR317W]

52. Acyl-CoA desaturase 1, EC 1.14.19.1
   oxygen + myristoyl-CoA_C35H62N7O17P3S → tetradecanoyl-9-ene-CoA  (cytosol)
   Genes: OLE1 [YGL055W]

53. Long-chain-fatty-acid--CoA ligase 4, EC 6.2.1.3
   coenzyme A_C21H36N7O16P3S + palmitic acid_C16H32O2 + ATP_C10H16N5O13P3 → palmitoyl-CoA_C37H66N7O17P3S + AMP_C10H14N5O7P + diphosphate_H4O7P2  (cytosol)
   Genes: FAA4 [YMR246W]

54. Long-chain-fatty-acid--CoA ligase 4, EC 6.2.1.3
   coenzyme A_C21H36N7O16P3S + hexadecanoyl-9-ene acid + ATP_C10H16N5O13P3 → AMP_C10H14N5O7P + hexadecanoyl-9-ene-CoA + diphosphate_H4O7P2  (cytosol)
   Genes: FAA4 [YMR246W]

55. Long-chain-fatty-acid--CoA ligase 4, EC 6.2.1.3
   coenzyme A_C21H36N7O16P3S + stearic acid_C18H36O2 + ATP_C10H16N5O13P3 → AMP_C10H14N5O7P + octadecanoyl-CoA_C39H70N7O17P3S + diphosphate_H4O7P2  (cytosol)
   Genes: FAA4 [YMR246W]

56. Long-chain-fatty-acid--CoA ligase 4, EC 6.2.1.3
   coenzyme A_C21H36N7O16P3S + oleic acid_C18H34O2 + ATP_C10H16N5O13P3 → AMP_C10H14N5O7P + octadecanoyl-9-ene-CoA + diphosphate_H4O7P2  (cytosol)
   Genes: FAA4 [YMR246W]

57. Long-chain-fatty-acid--CoA ligase 4, EC 6.2.1.3
   coenzyme A_C21H36N7O16P3S + tetradecanoyl-9-ene acid + ATP_C10H16N5O13P3 → AMP_C10H14N5O7P + tetradecanoyl-9-ene-CoA + diphosphate_H4O7P2  (cytosol)
   Genes: FAA4 [YMR246W]

58. Elongation of fatty acids protein 3, EC 2.3.1.-
   C22-CoA + malonyl-CoA_C24H38N7O19P3S → coenzyme A_C21H36N7O16P3S + 3-keto-C24-CoA + CO2_CO2  (cytosol)
   Genes: ELO3 [YLR372W]

59. Elongation of fatty acids protein 3, EC 2.3.1.-
   C20-CoA + malonyl-CoA_C24H38N7O19P3S → coenzyme A_C21H36N7O16P3S + 3-keto-C22-CoA + CO2_CO2  (cytosol)
   Genes: ELO3 [YLR372W]

60. Carnitine acetyltransferase, EC 2.3.1.-
   acetyl-CoA_C23H38N7O17P3S + carnitinium_C7H15NO3 → coenzyme A_C21H36N7O16P3S + O-acetylcarnitine_C9H17NO4  (cytosol)
   Genes: YAT2 [YER024W]

61. 3-hydroxyacyl-thioester dehydratase
   3-hydroxyoctadecanoyl-[acp]_C18H35O2SR → trans-octadec-2-enoyl-[acp]_C18H33OSR  (mitochondria)
   Genes: HTD2 [YHR067W]

62. Enoyl-[acyl-carrier protein] reductase [NADPH, B-specific], mitochondrial, EC 1.3.1.10
   NADPH_C21H30N7O17P3 + trans-octadec-2-enoyl-[acp]_C18H33OSR ⇌ NADP(+)_C21H28N7O17P3 + stearoyl-[acp]_C18H35OSR  (mitochondria)
   Genes: ETR1 [YBR026C]

63. Enoyl-[acyl-carrier protein] reductase [NADPH, B-specific], mitochondrial, EC 1.3.1.10
   NADPH_C21H30N7O17P3 + trans-dec-2-enoyl-[acp]_C10H17OSR ⇌ decanoyl-[acp]_C10H19OSR + NADP(+)_C21H28N7O17P3  (mitochondria)
   Genes: ETR1 [YBR026C]

64. Enoyl-[acyl-carrier protein] reductase [NADPH, B-specific], mitochondrial, EC 1.3.1.10
   NADPH_C21H30N7O17P3 + trans-dodec-2-enoyl-[acp]_C12H21OSR ⇌ dodecanoyl-[acp]_C12H23OSR + NADP(+)_C21H28N7O17P3  (mitochondria)
   Genes: ETR1 [YBR026C]

65. Enoyl-[acyl-carrier protein] reductase [NADPH, B-specific], mitochondrial, EC 1.3.1.10
   NADPH_C21H30N7O17P3 + trans-tetradec-2-enoyl-[acp]_C14H25OSR ⇌ tetradecanoyl-[acp]_C14H27OSR + NADP(+)_C21H28N7O17P3  (mitochondria)
   Genes: ETR1 [YBR026C]

66. Enoyl-[acyl-carrier protein] reductase [NADPH, B-specific], mitochondrial, EC 1.3.1.10
   trans-hexadec-2-enoyl-[acp]_C16H29OSR + NADPH_C21H30N7O17P3 ⇌ NADP(+)_C21H28N7O17P3 + hexadecanoyl-[acp]_C16H31OSR  (mitochondria)
   Genes: ETR1 [YBR026C]

67. Enoyl-[acyl-carrier protein] reductase [NADPH, B-specific], mitochondrial, EC 1.3.1.10
   NADPH_C21H30N7O17P3 [mitochondria] + trans-but-2-enoyl-[acp] [mitochondria] ⇌ butyryl-[acp]_C4H7OSR [cytosol] + NADP(+)_C21H28N7O17P3 [mitochondria]
   Genes: ETR1 [YBR026C]

68. Enoyl-[acyl-carrier protein] reductase [NADPH, B-specific], mitochondrial, EC 1.3.1.10
   trans-oct-2-enoyl-[acp]_C8H13OSR + NADPH_C21H30N7O17P3 ⇌ octanoyl-[acp]_C8H15OSR + NADP(+)_C21H28N7O17P3  (mitochondria)
   Genes: ETR1 [YBR026C]

69. Enoyl-[acyl-carrier protein] reductase [NADPH, B-specific], mitochondrial, EC 1.3.1.10
   trans-hex-2-enoyl-[acp]_C6H9OSR + NADPH_C21H30N7O17P3 ⇌ hexanoyl-[acp]_C6H11OSR + NADP(+)_C21H28N7O17P3  (mitochondria)
   Genes: ETR1 [YBR026C]

70. 3-hydroxyacyl-thioester dehydratase
   (R)-3-hydroxybutanoyl-[acp]_C4H7O2SR → trans-but-2-enoyl-[acp]  (mitochondria)
   Genes: HTD2 [YHR067W]

71. 3-hydroxyacyl-thioester dehydratase
   (R)-3-hydroxyhexanoyl-[acp]_C6H11O2SR → trans-hex-2-enoyl-[acp]_C6H9OSR  (mitochondria)
   Genes: HTD2 [YHR067W]

72. 3-hydroxyacyl-thioester dehydratase
   (R)-3-hydroxyoctanoyl-[acp]_C8H15O2SR → trans-oct-2-enoyl-[acp]_C8H13OSR  (mitochondria)
   Genes: HTD2 [YHR067W]

73. 3-hydroxyacyl-thioester dehydratase
   (R)-3-hydroxydecanoyl-[acp]_C10H19O2SR → trans-dec-2-enoyl-[acp]_C10H17OSR  (mitochondria)
   Genes: HTD2 [YHR067W]

74. 3-hydroxyacyl-thioester dehydratase
   (R)-3-hydroxydodecanoyl-[acp]_C12H23O2SR → trans-dodec-2-enoyl-[acp]_C12H21OSR  (mitochondria)
   Genes: HTD2 [YHR067W]

75. 3-hydroxyacyl-thioester dehydratase
   (R)-3-hydroxytetradecanoyl-[acp]_C14H27O2SR → trans-tetradec-2-enoyl-[acp]_C14H25OSR  (mitochondria)
   Genes: HTD2 [YHR067W]

76. 3-hydroxyacyl-thioester dehydratase
   (R)-3-hydroxypalmitoyl-[acp]_C16H31O2SR → trans-hexadec-2-enoyl-[acp]_C16H29OSR  (mitochondria)
   Genes: HTD2 [YHR067W]

77. Delta(3,5)-Delta(2,4)-dienoyl-CoA isomerase, EC 5.3.3.-
   trans-3-C18-CoA → trans-2-C18-CoA  (cytosol)
   Genes: DCI1 [YOR180C]

78. Delta(3,5)-Delta(2,4)-dienoyl-CoA isomerase, EC 5.3.3.-
   trans-3-C16-CoA → trans-2-C16-CoA  (cytosol)
   Genes: DCI1 [YOR180C]

79. Delta(3,5)-Delta(2,4)-dienoyl-CoA isomerase, EC 5.3.3.-
   trans-3-5-diene-CoA → trans-2-4-diene-CoA  (cytosol)
   Genes: DCI1 [YOR180C]

80. Delta(3,5)-Delta(2,4)-dienoyl-CoA isomerase, EC 5.3.3.-
   trans-3-C14-CoA → trans-2-C14-CoA  (cytosol)
   Genes: DCI1 [YOR180C]

Subsystem: Fatty acid biosynthesis